0-importe aa his in Piscirickettsia salmonis
Subsystem of Fuentealb2016 - Genome-scale metabolic reconstruction (iPF215) of Piscirickettsia salmonis LF-89 (BioModels MODEL1610250000), a genome-scale metabolic model of Piscirickettsia salmonis. It holds 1 reaction.

reaction | equation | compartment | EC | gene rule | PMID
L-histidine | L-Histidine -> L-Histidine (cpd00119_c0_c) | cytoplasm | - | - | -